Lipid metabolism in tumor-infiltrating regulatory T cells: perspective to precision immunotherapy
Lipid metabolism in tumor-infiltrating regulatory T cells: perspective to precision immunotherapy. Yukai Shan, et al. Biomark Res. 2024;12:41. PMC11034130, F4

Lipid accumulation amplifies Treg suppression function. CD36 is up-regulated in both Teffs and Tregs, and the uptake of oxidized low-density lipoprotein (OxLDL) by CD36 leads to lipid peroxidation-mediated mitochondrial destruction, which interferes with metabolism and promotes cell senescence. Tregs effectively prevent lipid peroxidation by upregulating GPX4 and ensuring a high level of lipid metabolism. Apoptotic tumor cells promote mevalonate pathway-dependent cholesterol synthesis and CTLA-4 expression in Tregs by activating the PD1-PTEN signaling pathway. IDO receptor activation potentiates PD1-mediated PTEN activation. Lipids and SCFAs in TME promote the expression of Foxp3. Foxp3 promotes the expression of the PD1 gene by promoting the nuclear translocation of NFAT1. In addition, Foxp3 maintained the high level of cAMP and activated the mevalonate pathway through cAMP/PKA-SREBP1 to increase cholesterol level and CTLA-4 expression

Text mining of the figure suggests these Homo sapiens genes: CD36, PTEN, GPX4, FOXP3, CD70, CD27, CTLA4
